Protein: gad8
Species: Schizosaccharomyces pombe
Database: Gene Ontology annotations (PomBase)
Regulator gene: SPCC24B10.07, serine/threonine protein kinase (AGC family) Gad8

Targets (3):
- fkh2 (SPBC16G5.15c), DNA-binding forkhead transcription factor Fkh2: target of protein serine/threonine kinase activity, direct assay, PMID 18235227; target of protein serine/threonine kinase activity, direct assay, PMID 21035342; target of protein serine/threonine kinase activity, experiment, PMID 24344203; target of protein serine/threonine kinase activity, direct assay, during or as part of cellular response to glucose stimulus, PMID 24928510; target of protein serine/threonine kinase activity, direct assay, during or as part of cellular response to glucose stimulus, PMID 25590601
- tor1 (SPBC30D10.10c), TORC2 serine/threonine protein kinase Tor1: target of protein serine/threonine kinase activity, direct assay, during or as part of cellular response to nitrogen starvation, negative regulation of TORC2 signaling, PMID 24247430
- taf12 (SPAC15A10.02), SAGA complex/transcription factor TFIID complex subunit A Taf12: target of protein serine/threonine kinase activity, mutant phenotype, during or as part of cellular response to starvation, positive regulation of conjugation with cellular fusion, positive regulation of transcription by RNA polymerase II, PMID 29079657
